Curated chemical-gene interactions, Comparative Toxicogenomics Database
Organism: Uraba lugens

Effects on cell and tissue processes:
- [the compound results in increased sensory perception of chemical stimulus] which results in increased positive regulation of neuronal action potential, in Sensilla, Olfactory Receptor Neurons (PMID 25937382)
- the compound results in increased sensory perception of chemical stimulus, in Sensilla, Olfactory Receptor Neurons (PMID 25937382)

Compound: phenylacetaldehyde (MeSH C013192)
